lin28b (ZFIN:ZDB-GENE-140811-1)
GO-CAM causal activity model. Organism: Danio rerio.

Annotated activities:
- lin28b acts causally upstream of or within chordate embryonic development [PMID 24516585]